# LOX5, lipoxygenase 5 (Arabidopsis thaliana)

Lipid-related gene in the LIPID MAPS Proteome Database (LMP010536). Gene ID 821808. UniProt Q9LUW0.

Alternate names: lipoxygenase 5
EC Number: 1.13.11.58
Catalytic Activity: Linoleate + O(2) = (9S,10E,12Z)-9-hydroperoxy- 10,12-octadecadienoate.
Cofactor: Name=Fe cation; Xref=ChEBI:CHEBI:24875; Evidence={ECO:0000255 PROSITE-ProRule:PRU00726}; Note=Binds 1 Fe cation per subunit. {ECO:0000255 PROSITE- ProRule:PRU00726};
Disruption Phenotype: Increment in the number of lateral roots, and moderate increase in the length of the primary root. {ECO:0000269 PubMed:17369372}.
Function: 9S-lipoxygenase that can use linoleic acid or linolenic acid as substrates. Plant lipoxygenases may be involved in a number of diverse aspects of plant physiology including growth and development, pest resistance, and senescence or responses to wounding. Catalyzes the hydroperoxidation of lipids containing a cis,cis-1,4-pentadiene structure. Function as regulators of root development by controlling the emergence of lateral roots. {ECO:0000269 PubMed:17369372, ECO:0000269 PubMed:18949503}.
Pathway: Lipid metabolism; oxylipin biosynthesis. {ECO:0000255 PROSITE-ProRule:PRU00726}.
Similarity: Belongs to the lipoxygenase family. {ECO:0000305}.
Similarity: Contains 1 lipoxygenase domain. {ECO:0000255 PROSITE- ProRule:PRU00726}.
Similarity: Contains 1 PLAT domain. {ECO:0000255 PROSITE- ProRule:PRU00152}.
Subcellular Location: Plastid, chloroplast {ECO:0000269 PubMed:15028209}.
Tissue Specificity: Expressed in roots. {ECO:0000269 PubMed:17369372}.
KEGG pathways: Linoleic acid metabolism
GO function: iron ion binding (IEA); linoleate 13S-lipoxygenase activity (IEA); linoleate 9S-lipoxygenase activity (IDA)
GO process: lateral root formation (IMP); lipid oxidation (IDA); negative regulation of defense response to insect (IMP); oxylipin biosynthetic process (IEA); root development (IMP)
GO component: chloroplast (IDA)
Domains: Lipase/lipooxygenase, PLAT/LH2; Lipoxygenase; Lipoxygenase, C-terminal; Lipoxygenase, conserved site; Lipoxygenase, domain 3; Lipoxygenase, iron binding site; Lipoxygenase, plant; PLAT/LH2 domain